Pathway figure: Mitochondrial DNA Release Contributes to Intestinal Ischemia/Reperfusion Injury
Paper: Mitochondrial DNA Release Contributes to Intestinal Ischemia/Reperfusion Injury. Shishi Liao, et al. Front Pharmacol. 2022;13:854994. PMC8966724, F2
Candidate Homo sapiens genes, from OCR of the figure and alias matching: NLRP3, BAX, CGAS, TLR9, IRF3, TBK1
Candidate Mus musculus genes, from OCR of the figure and alias matching: Nlrp3, Bax, Cgas, Tlr9, Irf3, Tbk1

Caption: Mechanisms of released mtDNA activation of inflammation. MtDNA can be released as circular molecules or DNA fragments when mitochondria are damaged or stressed. MtDNA release can be mediated through the mPTP, the MOMP, and the apoptosis-associated protein BAX/BAK. The released mtDNA is involved in the inflammatory response through a variety of signaling pathways. MtDNA binds to NLRP3, activating the NLRP3 inflammasomes, which induces caspase-1 activation, causing the maturation and secretion of pro-inflammatory cytokines and participating in the inflammatory response. MtDNA binds to cGAS to form cGMP-AMP (cGAMP), which activates STING, and the activated STING recruits and activates TBK1. This leads to IRF3, NF-KB phosphorylation and nuclear translocation, promoting increased expression of interferon and inflammatory genes. MtDNA binds to TLR9, promoting MyD88 pathway activation and participating in inflammatory cytokine transcription.
